iECUMN_1333: genome-scale metabolic model of Escherichia coli UMN026
A model in the BiGG Models knowledgebase.

The model has 2740 reactions, 1935 metabolites and 1331 genes. Metabolites by compartment: cytosol 1076, periplasm 474, extracellular space 385.

Subsystems (reactions, genes):
- Extracellular exchange: 384, 0
- Transport, Inner Membrane: 323, 235
- Transport, Outer Membrane Porin: 271, 6
- Glycerophospholipid Metabolism: 246, 24
- Cofactor and Prosthetic Group Biosynthesis: 224, 179
- Alternate Carbon Metabolism: 188, 166
- Nucleotide Salvage Pathway: 140, 77
- Cell Envelope Biosynthesis: 132, 49
- Inorganic Ion Transport and Metabolism: 116, 74
- Lipopolysaccharide Biosynthesis / Recycling: 56, 43
- Membrane Lipid Metabolism: 52, 15
- Oxidative Phosphorylation: 51, 90
- Transport, Outer Membrane: 47, 25
- Arginine and Proline Metabolism: 41, 40
- Murein Recycling: 38, 29
- Unassigned: 27, 34
- Purine and Pyrimidine Biosynthesis: 26, 22
- Tyrosine, Tryptophan, and Phenylalanine Metabolism: 23, 24
- tRNA Charging: 22, 23
- Glycolysis/Gluconeogenesis: 22, 32
- Threonine and Lysine Metabolism: 19, 19
- Transport Outer Membrane Porin: 19, 5
- Valine, Leucine, and Isoleucine Metabolism: 16, 15
- Murein Biosynthesis: 15, 10
- Transport: 15, 14
- Cysteine Metabolism: 14, 25
- Citric Acid Cycle: 14, 21
- Methionine Metabolism: 14, 13
- Glycine and Serine Metabolism: 14, 14
- Reactions with no subsystem: 14, 12
- Pentose Phosphate Pathway: 12, 13
- Pyruvate Metabolism: 11, 38
- Alanine and Aspartate Metabolism: 10, 13
- Nitrogen Metabolism: 10, 15
- Histidine Metabolism: 10, 9
- Methylglyoxal Metabolism: 9, 8
- Folate Metabolism: 9, 10
- 4 hydroxyphenylacetate catabolism: 9, 8
- Anaplerotic Reactions: 8, 10
- Transport; Inner Membrane: 8, 1
- Intracellular demand: 7, 0
- Transport Inner Membrane: 6, 3
- Glutamate Metabolism: 5, 8
- Exchange: 5, 6
- Biomass and maintenance functions: 4, 2
- Glyoxylate Metabolism: 4, 4
- Alternate Carbon source: 4, 6
- Aromatic Acid Breakdown: 4, 8
- Lysine Metabolism: 3, 3
- 1 2 Propanediol Catabolism: 2, 2
- Lipopolysaccharide Biosynthesis Recycling: 2, 6
- iron metabolism: 2, 1
- penicillin breakdown: 2, 4
- Alternate Carbon metabolism: 1, 2
- Tyrosine metabolism: 1, 1
- Transport Outer Membrane: 1, 5
- Tryptophan metabolism: 1, 1
- Histidine metabolism: 1, 0
- Translation: 1, 1
- Benzoate degradation: 1, 1
- Glycerolipid Metabolism: 1, 3
- siderophore biosynthesis: 1, 1
- purine metabolism: 1, 1
- Glutamate metabolism: 1, 2

Biomass reaction E. coli biomass objective function (iJO1366) - WT - with 53.95 GAM estimate: 0.000223 10-Formyltetrahydrofolate [cytosol] + 0.000223 2-Demethylmenaquinol 8 [cytosol] + 2.5e-05 [2Fe-2S] iron-sulfur cluster [cytosol] + 0.000248 [4Fe-4S] iron-sulfur cluster [cytosol] + 0.000223 5-Methyltetrahydrofolate [cytosol] + 0.000279 Acetyl-CoA [cytosol] + 0.000223 Adenosylcobalamin [cytosol] + 0.499149 L-Alanine [cytosol] + 0.000223 S-Adenosyl-L-methionine [cytosol] + 0.28742 L-Arginine [cytosol] + 0.234232 L-Asparagine [cytosol] + 0.234232 L-Aspartate [cytosol] + 54.12 ATP [cytosol] + 0.000116 Bis-molybdopterin guanine dinucleotide [cytosol] + 2e-06 Biotin [cytosol] + 0.004952 Calcium [cytosol] + 0.000223 Chorismate [cytosol] + 0.004952 Chloride [cytosol] + 0.002944 Cardiolipin (tetrahexadecanoyl, n-C16:0) [periplasm] + 0.00229 Cardiolipin (tetrahexadec-9-enoyl, n-C16:1) [periplasm] + 0.00118 Cardiolipin (tetraoctadec-11-enoyl, n-C18:1) [periplasm] + 0.000168 Coenzyme A [cytosol] + 2.4e-05 Co2+ [cytosol] + 0.008151 Core oligosaccharide lipid A [extracellular space] + 0.129799 CTP [cytosol] + 0.000674 Copper [cytosol] + 0.088988 L-Cysteine [cytosol] + 0.024805 DATP [cytosol] + 0.025612 DCTP [cytosol] + 0.025612 DGTP [cytosol] + 0.024805 DTTP [cytosol] + 0.000223 Enterochelin [cytosol] + 0.000223 Flavin adenine dinucleotide oxidized [cytosol] + 0.006388 Fe2+ [cytosol] + 0.007428 Iron (Fe3+) [cytosol] + 0.255712 L-Glutamine [cytosol] + 0.255712 L-Glutamate [cytosol] + 0.595297 Glycine [cytosol] + 0.154187 Glycogen [cytosol] + 0.000223 Reduced glutathione [cytosol] + 0.209121 GTP [cytosol] + 48.7529 H2O [cytosol] + 0.000223 Heme O [cytosol] + 0.092056 L-Histidine [cytosol] + 0.282306 L-Isoleucine [cytosol] + 0.18569 Potassium [cytosol] + 0.437778 L-Leucine [cytosol] + 3e-06 Lipoate (protein bound) [cytosol] + 0.333448 L-Lysine [cytosol] + 3.1e-05 Malonyl CoA [cytosol] + 0.149336 L-Methionine [cytosol] + 0.008253 Magnesium [cytosol] + 0.000223 5,10-Methylenetetrahydrofolate [cytosol] + 0.000658 Manganese [cytosol] + 7e-06 Molybdate [cytosol] + 7e-06 Molybdopterin cytosine dinucleotide [cytosol] + 7e-06 Molybdopterin guanine dinucleotide [cytosol] + 0.000223 Menaquinol 8 [cytosol] + 0.001345 Two linked disacharide tripeptide murein units (uncrosslinked, middle of chain) [periplasm] + 0.000605 Two disacharide linked murein units, tripeptide crosslinked tetrapeptide (A2pm->D-ala) (middle of chain) [periplasm] + 0.005381 Two linked disacharide tetrapeptide murein units (uncrosslinked, middle of chain) [periplasm] + 0.005448 Two disacharide linked murein units, tetrapeptide corsslinked tetrapeptide (A2pm->D-ala) (middle of chain) [periplasm] + 0.000673 Three disacharide linked murein units (tetrapeptide crosslinked tetrapeptide (A2pm->D-ala) & tetrapeptide corsslinked tetrapeptide (A2pm->D-ala)) (middle of chain) [periplasm] + 0.001787 Nicotinamide adenine dinucleotide [cytosol] + 4.5e-05 Nicotinamide adenine dinucleotide - reduced [cytosol] + 0.000112 Nicotinamide adenine dinucleotide phosphate [cytosol] + 0.000335 Nicotinamide adenine dinucleotide phosphate - reduced [cytosol] + 0.012379 Ammonium [cytosol] + 0.000307 Nickel [cytosol] + 0.012366 Phosphatidylethanolamine (dihexadecanoyl, n-C16:0) [cytosol] + 0.031798 Phosphatidylethanolamine (dihexadecanoyl, n-C16:0) [periplasm] + 0.009618 Phosphatidylethanolamine (dihexadec-9enoyl, n-C16:1) [cytosol] + 0.024732 Phosphatidylethanolamine (dihexadec-9enoyl, n-C16:1) [periplasm] + 0.004957 Phosphatidylethanolamine (dioctadec-11-enoyl, n-C18:1) [cytosol] + 0.012747 Phosphatidylethanolamine (dioctadec-11-enoyl, n-C18:1) [periplasm] + 0.005707 Phosphatidylglycerol (dihexadecanoyl, n-C16:0) [cytosol] + 0.004892 Phosphatidylglycerol (dihexadecanoyl, n-C16:0) [periplasm] + 0.004439 Phosphatidylglycerol (dihexadec-9-enoyl, n-C16:1) [cytosol] + 0.003805 Phosphatidylglycerol (dihexadec-9-enoyl, n-C16:1) [periplasm] + 0.002288 Phosphatidylglycerol (dioctadec-11-enoyl, n-C18:1) [cytosol] + 0.001961 Phosphatidylglycerol (dioctadec-11-enoyl, n-C18:1) [periplasm] + 0.180021 L-Phenylalanine [cytosol] + 0.000223 Protoheme [cytosol] + 0.214798 L-Proline [cytosol] + 0.03327 Putrescine [cytosol] + 0.000223 Pyridoxal 5'-phosphate [cytosol] + 0.000223 Ubiquinol-8 [cytosol] + 0.000223 Riboflavin [cytosol] + 0.209684 L-Serine [cytosol] + 0.000223 Siroheme [cytosol] + 0.004126 Sulfate [cytosol] + 0.006744 Spermidine [cytosol] + 9.8e-05 Succinyl-CoA [cytosol] + 0.000223 5,6,7,8-Tetrahydrofolate [cytosol] + 0.000223 Thiamine diphosphate [cytosol] + 0.246506 L-Threonine [cytosol] + 0.055234 L-Tryptophan [cytosol] + 0.133993 L-Tyrosine [cytosol] + 5.5e-05 Undecaprenyl diphosphate [cytosol] + 0.140101 UTP [cytosol] + 0.411184 L-Valine [cytosol] + 0.000324 Zinc [cytosol] => 53.95 ADP [cytosol] + 53.95 H+ [cytosol] + 53.9459 Phosphate [cytosol] + 0.749831 Diphosphate [cytosol]

Biomass reaction E. coli biomass objective function (iJO1366) - core - with 53.95 GAM estimate: 0.000223 10-Formyltetrahydrofolate [cytosol] + 2.6e-05 [2Fe-2S] iron-sulfur cluster [cytosol] + 0.000223 2-Octaprenyl-6-hydroxyphenol [cytosol] + 0.00026 [4Fe-4S] iron-sulfur cluster [cytosol] + 0.513689 L-Alanine [cytosol] + 0.000223 S-Adenosyl-L-methionine [cytosol] + 0.295792 L-Arginine [cytosol] + 0.241055 L-Asparagine [cytosol] + 0.241055 L-Aspartate [cytosol] + 54.1248 ATP [cytosol] + 0.000122 Bis-molybdopterin guanine dinucleotide [cytosol] + 2e-06 Biotin [cytosol] + 0.005205 Calcium [cytosol] + 0.005205 Chloride [cytosol] + 0.000576 Coenzyme A [cytosol] + 2.5e-05 Co2+ [cytosol] + 0.133508 CTP [cytosol] + 0.000709 Copper [cytosol] + 0.09158 L-Cysteine [cytosol] + 0.026166 DATP [cytosol] + 0.027017 DCTP [cytosol] + 0.027017 DGTP [cytosol] + 0.026166 DTTP [cytosol] + 0.000223 Flavin adenine dinucleotide oxidized [cytosol] + 0.006715 Fe2+ [cytosol] + 0.007808 Iron (Fe3+) [cytosol] + 0.26316 L-Glutamine [cytosol] + 0.26316 L-Glutamate [cytosol] + 0.612638 Glycine [cytosol] + 0.215096 GTP [cytosol] + 48.6015 H2O [cytosol] + 0.094738 L-Histidine [cytosol] + 0.290529 L-Isoleucine [cytosol] + 0.195193 Potassium [cytosol] + 0.019456 KDO(2)-lipid IV(A) [extracellular space] + 0.450531 L-Leucine [cytosol] + 0.343161 L-Lysine [cytosol] + 0.153686 L-Methionine [cytosol] + 0.008675 Magnesium [cytosol] + 0.000223 5,10-Methylenetetrahydrofolate [cytosol] + 0.000691 Manganese [cytosol] + 7e-06 Molybdate [cytosol] + 0.013894 Two disacharide linked murein units, pentapeptide crosslinked tetrapeptide (A2pm->D-ala) (middle of chain) [periplasm] + 0.001831 Nicotinamide adenine dinucleotide [cytosol] + 0.000447 Nicotinamide adenine dinucleotide phosphate [cytosol] + 0.013013 Ammonium [cytosol] + 0.000323 Nickel [cytosol] + 0.017868 Phosphatidylethanolamine (dihexadecanoyl, n-C16:0) [cytosol] + 0.045946 Phosphatidylethanolamine (dihexadecanoyl, n-C16:0) [periplasm] + 0.054154 Phosphatidylethanolamine (dihexadec-9enoyl, n-C16:1) [cytosol] + 0.02106 Phosphatidylethanolamine (dihexadec-9enoyl, n-C16:1) [periplasm] + 0.185265 L-Phenylalanine [cytosol] + 0.000223 Protoheme [cytosol] + 0.221055 L-Proline [cytosol] + 0.000223 Pyridoxal 5'-phosphate [cytosol] + 0.000223 Riboflavin [cytosol] + 0.215792 L-Serine [cytosol] + 0.000223 Siroheme [cytosol] + 0.004338 Sulfate [cytosol] + 0.000223 5,6,7,8-Tetrahydrofolate [cytosol] + 0.000223 Thiamine diphosphate [cytosol] + 0.253687 L-Threonine [cytosol] + 0.056843 L-Tryptophan [cytosol] + 0.137896 L-Tyrosine [cytosol] + 5.5e-05 Undecaprenyl diphosphate [cytosol] + 0.144104 UTP [cytosol] + 0.423162 L-Valine [cytosol] + 0.000341 Zinc [cytosol] => 53.95 ADP [cytosol] + 53.95 H+ [cytosol] + 53.9457 Phosphate [cytosol] + 0.773903 Diphosphate [cytosol]